Palmatine (cpd03153) in ModelSEED biochemistry

formula C21H22NO4, charge 1, mass 352.0; SMILES COc1cc2c(cc1OC)-c1cc3ccc(OC)c(OC)c3c[n+]1CC2; InChIKey QUCQEUCGKKTEBI-UHFFFAOYSA-N

Synonyms: 2,3,9,10-tetramethoxy-5,6-dihydroisoquino[3,2-a]isoquinolinium; 5,6-Dihydro-2,3,9,10-tetramethoxydibenzo[a,g]quinolizinium; 5,6-dihydro-2,3,9,10-tetramethoxydibenzo[a,g]quinolizinium; 7,8,13,13a-tetrahydro-2,3,9,10-tetramethoxyberbinium; O,O-dimethyldemethyleneberberine; berbericinine

KEGG C05315; MetaCyc PALMATINE; ChEBI 16096

Formed in:
- S-Adenosyl-L-methionine + Columbamine <=> S-Adenosyl-homocysteine + H+ + Palmatine (rxn02641, EC 2.1.1.118)
- 2 O2 + H+ + Tetrahydropalmatine => 2 H2O2 + Palmatine (rxn13952, EC 1.3.3.8)
Consumed in:
- 2 NADPH + S-Adenosyl-L-methionine + Palmatine <=> 2 NADP + S-Adenosyl-homocysteine + Corydaline (rxn05008, EC 2.1.1.147)